Sulphobromophthalein (BAN)
KEGG drug D08548
Also called: Sulfobromophthalein

## Properties
  Formula: C20H10Br4O10S2
  Exact mass: 789.6449
  Mol weight: 794.04

## Efficacy
  Diagnostic (liver function)

## Metabolism
  Transporter: SLCO1B1, SLCO1B3, SLCO1A2, SLCO2B1

## Class
  Transporter substrate
  DG02857  SLCO1A2 substrate
  DG02856  SLCO1B1 substrate
  DG02932  SLCO1B3 substrate
  DG02933  SLCO2B1 substrate

## Classification
  Anatomical Therapeutic Chemical (ATC) classification > V VARIOUS > V04 DIAGNOSTIC AGENTS > V04C OTHER DIAGNOSTIC AGENTS > V04CE Tests for liver functional capacity > V04CE02 Sulfobromophthalein
  Drug groups > Transporter substrate > DG02857  SLCO1A2 substrate > DG01169  Sulfobromophthalein
  Drug groups > Transporter substrate > DG02856  SLCO1B1 substrate > DG01169  Sulfobromophthalein
  Drug groups > Transporter substrate > DG02932  SLCO1B3 substrate > DG01169  Sulfobromophthalein
  Drug groups > Transporter substrate > DG02933  SLCO2B1 substrate > DG01169  Sulfobromophthalein
  Drug metabolizing enzymes and transporters [br08309.html] > Drug transporters

## Comment
  Same as: C11363
  ATC code: V04CE02
  Chemical structure group: DG01169

## Cross-references
  CAS: 297-83-6
  PubChem: 96025233
  ChEBI: 63836
  PDB-CCD: BSP[PDBj]
  LigandBox: D08548
  J-GLOBAL: J107.144K
